Oxidized lipids and cholesterol affect MSC differentiation
The role of lipid metabolism in osteoporosis: Clinical implication and cellular mechanism. Jing Zhang, et al. Genes Dis. 2024 Jul;11(4):101122. PMC10958717, F2

Oxidized lipids and cholesterol affect MSC differentiation. Oxidized lipids bind to and activate the PPARγ/C/EBP signaling pathway, promoting adipocyte differentiation, leading to fat accumulation. It also activates the EGF/MAPK pathway in MSCs and inhibits osteoblast differentiation. Cholesterol activates the BMP/TGF-β pathway and increases serum sclerostin levels, which leads to down-regulation of the Wnt/β-catenin pathway. Low activity of the Wnt pathway down-regulates Runx2 expression, thereby inhibiting osteogenic differentiation. The low-activity Wnt pathway also up-regulates PPARγ and C/EBPα to enhance adipocyte differentiation. MSCs, mesenchymal stem cells; PPARγ, peroxisome proliferator-activated receptor gamma; C/EBP, CCAAT/enhancer binding protein; EGF, epidermal-like growth factors; MAPK, mitogen-activated protein kinase; BMP, bone morphogenetic protein; TGF-β, transforming growth factor β; Runx2, runt-related transcription factor 2.

Possible Homo sapiens genes, matched automatically to the figure's text: EGF, MSC, EBP, RUNX2
